Application of Regulatory Cell Death in Cancer: Based on Targeted Therapy and Immunotherapy
Application of Regulatory Cell Death in Cancer: Based on Targeted Therapy and Immunotherapy. Xiaochen Qi, et al. Front Immunol. 2022;13:837293. PMC8960167, F1

Several important types of RCD. Apoptosis includes both intrinsic and extrinsic pathways. The intrinsic pathway mainly depends on caspase-8 to activate BAX/BAK in the mitochondria, release cytochrome C, and promote the activation of pro-caspase-3 and pro-caspase-7 forming caspase-3 and caspase-7. In the extrinsic pathway, caspase-8 directly promotes the formation of caspase-3 and caspase-7, thus inducing apoptosis. Activated caspase-3 and caspase-7 can cleave GSDMD and GSDME to form GSDMD-NT and GSDME-NT, which can be adsorbed on the cell membrane and create holes, thus destroying the intracellular environmental homeostasis and inducing pyroptosis. TNF binding to receptors can activate CYLD and promote RIP1, RIP3, and MLKL to form trimers. Caspase-8 and the dimer formed by FADD in FAS bind to RIP1 to form complex IIa-RDA, which promotes this binding reaction and ultimately RIP1-RIP3-MLKL trimer binds to the cell membrane to induce necroptosis. The caspase family plays a major role in the pathogenesis of apoptosis, necroptosis, and pyroptosis. Apoptosis and necroptosis tend to change the cell membrane structure and intracellular physical and chemical properties, and pyroptosis can directly drill into the cell membrane through the GSDM protein, destroying the integrity of the cell membrane. Therefore, reasonably inducing the occurrence of these kinds of RCDs can effectively eradicate cancer cells. Caspase-8 plays an important role in caspase-dependent RCD.

Text mining of the figure suggests these Homo sapiens genes: APAF1, FAS, BAX, GSDME, GSDMD, TNF, CYLD, MLKL
